Ortholog: stage II sporulation protein AB (anti-sigma F factor)
KEGG ortholog K06379
Symbol: spoIIAB
EC: 2.7.11.1

[Functional classification]
  KEGG Orthology (KO) > Not Included in Pathway or Brite > Unclassified: metabolism > Enzymes with EC numbers
  Enzymes > 2. Transferases > 2.7  Transferring phosphorus-containing groups > 2.7.11  Protein-serine/threonine kinases > 2.7.11.1  non-specific serine/threonine protein kinase

[Genes in model organisms]
  Bacillus subtilis subsp. subtilis 168: spoIIAB

[Cross-references]
  COG: COG2172
  GO: 0016989

[References]
  Serrano M et al. Role of the anti-sigma factor SpoIIAB in regulation of sigmaG during Bacillus subtilis sporulation. J Bacteriol 186:4000-13 (2004) doi:10.1128/JB.186.12.4000-4013.2004
  Duncan L and Losick R. SpoIIAB is an anti-sigma factor that binds to and inhibits transcription by regulatory protein sigma F from Bacillus subtilis. Proc Natl Acad Sci U S A 90:2325-9 (1993) PMID:8460142
